MNXR112609: R09172

Reaction: 1,6-Dihydroxypyrene (MNXM9548) = 1-Hydroxypyrene-6,7-oxide (MNXM9618)
Mass and charge balanced.
Compounds:
- 1,6-Dihydroxypyrene (MNXM9548; chebi:81614), C16H10O2, charge 0, SMILES OC1=CC=C2C=CC3=C(O)C=CC4=C3C2=C1C=C4
- 1-Hydroxypyrene-6,7-oxide (MNXM9618; chebi:81616), C16H10O2, charge 0, SMILES OC1=CC=C2C=CC3=C4C(=CC5OC35)C=CC1=C24

The same reaction in each source database:
- KEGG R09172: 1-Hydroxypyrene-6,7-oxide <=> 1,6-Dihydroxypyrene
- ModelSEED rxn16034 (R09172): 1-Hydroxypyrene-6,7-oxide = 1,6-Dihydroxypyrene
